Organism: Homo sapiens
Modification: phosphorylation

Substrates and sites (the sources may list a subunit or partner of the modifying enzyme):
- SMAD1: Ser187 [NCI-PID, SIGNOR; PMID 17085434]; Ser195 [NCI-PID, SIGNOR; PMID 17085434]; Ser206 [NCI-PID, SIGNOR; PMID 17085434]; Ser214 [NCI-PID, SIGNOR; PMID 17085434]
- SMAD2: Thr220 [NCI-PID, SIGNOR; PMID 17035229]; Ser245 [NCI-PID, SIGNOR; PMID 17035229]; Ser250 [NCI-PID, SIGNOR; PMID 17035229]; Ser255 [NCI-PID, SIGNOR; PMID 17035229]
- SMAD3: Ser204 [NCI-PID, SIGNOR; PMID 17035229]; Ser208 [NCI-PID, SIGNOR; PMID 17035229]; Ser213 [NCI-PID, SIGNOR; PMID 17035229]

Enzyme: CTDSP2
Protein name: Carboxy-terminal domain RNA polymerase II polypeptide A small phosphatase 2